Text mining of the figure suggests these Homo sapiens genes: LEP, LEPR, SH2B1, ARC, BDNF, AGRP, NTRK2, MRAP2

Caption: An overview of the leptin–melanocortin pathway in the hypothalamus. Leptin is secreted in the white adipose tissue. Leptin levels depend on the “fed status”: leptin levels increase in case of refeeding after food starvation and leptin levels decrease in case of food deprivation. Leptin hormone peptides act on the hypothalamus where POMC-expressing neurons and agouti-related protein (AGRP)–expressing neurons are located, more precisely in the arcuate nucleus. These neurons send a signal to the MC4R-expressing neurons in the paraventricular nucleus of the hypothalamus (PVN) which controls through their central neural projections in fine the level of appetite or satiety. BDNF (brain-derived neurotrophic factor) is thought to be an actor in this pathway, through its binding to NTRK2 (neurotrophic receptor tyrosine kinase 2) leading to a regulation in the synaptic plasticity of neurons, including those present in the ARC and PVN. The transcription factor SIM1 is also essential for the correct development of the PVN. This overview gives comprehensive examples of regulator genes investigating through our targeted gene panel. (5, 11–15). +, agonist; −, antagonist; LEPR, leptin receptor; MRAP2, melanocortin receptor accessory protein 2; MSH, melanocyte-stimulating hormone; SH2B1, SH2B adaptor protein 1. ARC, arcuate nucleus; AgRP, agouti related peptide; NPY, neuropeptide Y; POMC, propiomelanocortin; αMSH, α-melanocyte stimulating hormone; MCR, melanin-concentrating hormone receptor; SST, somatostatin
Paper: Monogenic etiologies in a cohort of early onset obesity: a real-world experience from Belgium. Julie Harvengt, et al. Front Endocrinol (Lausanne). 2025;16(NA). PMC12353736, F1
Pathway figure: Leptin–melanocortin pathway in the hypothalamus
